Gluconeogenesis in Pseudomonas putida
Subsystem of Taffi2014 - Extension of metabolic reconstruction of Pseudomonas putida KT2440 with aerobic pathway of PCBs degradation (BioModels MODEL1407250000), a genome-scale metabolic model of Pseudomonas putida. It holds 9 reactions and 11 genes.

1. acetyl-CoA synthetase reversible, EC 6.2.1.1
   Acetate + ATP + CoA <=> Acetyl-CoA + AMP + Diphosphate  (cytoplasm)
   Genes: (PP_4487) or (PP_4702)
   Evidence: PMID 16790016

2. pyruvate dehydrogenase (dihydrolipoamide) reversible, EC 2.3.1.12
   S-Acetyldihydrolipoamide + CoA <=> Acetyl-CoA + Dihydrolipoamide  (cytoplasm)
   Genes: PP_0338
   Evidence: PMID 6185468

3. enolase, EC 4.2.1.11
   D-Glycerate 2-phosphate <=> H2O + Phosphoenolpyruvate  (cytoplasm)
   Genes: PP_1612
   Evidence: PMID 12534463

4. pyruvate kinase, EC 2.7.1.40
   ADP + H+ + Phosphoenolpyruvate => ATP + Pyruvate  (cytoplasm)
   Genes: (PP_4301) or (PP_1362)
   Evidence: PMID 12534463

5. pyruvate dehydrogenase (lipoamide), EC 1.2.4.1
   H+ + Lipoamide + Pyruvate => S-Acetyldihydrolipoamide + CO2  (cytoplasm)
   Genes: PP_0339
   Evidence: PMID 6185468

6. phosphoglycerate mutase, EC 5.4.2.1
   D-Glycerate 2-phosphate <=> 3-Phospho-D-glycerate  (cytoplasm)
   Genes: PP_5056
   Evidence: PMID 12534463

7. phosphoglycerate kinase, EC 2.7.2.3
   3-Phospho-D-glycerate + ATP <=> 3-Phospho-D-glyceroyl phosphate + ADP  (cytoplasm)
   Genes: PP_4963
   Evidence: PMID 11945789

8. glyceraldehyde-3-phosphate dehydrogenase, EC 1.2.1.12
   Glyceraldehyde 3-phosphate + NAD+ + Phosphate <=> 3-Phospho-D-glyceroyl phosphate + H+ + NADH  (cytoplasm)
   Genes: PP_1009
   Evidence: PMID 17584458

9. triose-phosphate isomerase, EC 5.3.1.1
   Dihydroxyacetone phosphate <=> Glyceraldehyde 3-phosphate  (cytoplasm)
   Genes: PP_4715
   Evidence: PMID 239656